Sc5d, sterol-C5-desaturase (Rattus norvegicus)

Lipid-related gene in the LIPID MAPS Proteome Database (LMP012856). Gene ID 114100. UniProt Q9EQS5.

Synonyms: Sc5dl;
Alternate names: lathosterol oxidase; sterol-C5-desaturase (fungal ERG3 delta-5-desaturase)-like; sterol-C5-desaturase (fungal ERG3, delta-5-desaturase)-like; sterol-C5-desaturase (fungal ERG3, delta-5-desaturase) homolog; sterol-C5-desaturase (ERG3 delta-5-desaturase homolog, S. cerevisiae)-like;
Map Location: 8q22
Summary: human homolog is an enzyme involved in catalyzing the conversion of lathosterol into 7-dehydrocholesterol; involved in the synthesis of cholesterol [RGD, Feb 2006]
KEGG pathways: Cholesterol biosynthesis, squalene 2,3-epoxide => cholesterol; Metabolic pathways; Steroid biosynthesis
Reactome pathways: Activation of gene expression by SREBF (SREBP); Cholesterol biosynthesis; Metabolism; Metabolism of lipids and lipoproteins; Regulation of cholesterol biosynthesis by SREBP (SREBF)
GO function: C-5 sterol desaturase activity (IDA); iron ion binding (IEA); lathosterol oxidase activity (TAS)
GO process: cholesterol biosynthetic process via lathosterol (IDA); fatty acid biosynthetic process (IEA); fatty acid metabolic process (TAS)
GO component: integral component of membrane (IEA); intracellular membrane-bounded organelle (IDA)
Domains: Fatty_acid_hydroxylase